MACF1 overexpression in BMSCs alleviates senile osteoporosis in mice through TCF4/miR-335–5p signaling pathway
PMC10036500

Text mining of the figure suggests these Homo sapiens genes: MACF1, APC, CTNNB1, TCF4
